# bacterial/archaeal transporter family-2 protein
KEGG ortholog K09936
Symbol: TC.BAT2

## Pathways
  Quorum sensing (map02024)

## Functional classification
  KEGG Orthology (KO) > Brite Hierarchies > Protein families: signaling and cellular processes > Transporters
  Transporters > Other transporters > Electrochemical potential-driven transporters

## Genes in model organisms
  Escherichia coli K-12 MG1655: ydcZ
  Pseudomonas aeruginosa PAO1: PA3320, PA4815

## Cross-references
  COG: COG3238
  TC: 2.A.7.21

## References
  Defoor E et al. The orotate transporter encoded by oroP from Lactococcus lactis is required for orotate utilization and has utility as a food-grade selectable marker. Microbiology 153:3645-59 (2007) PMID:17975072
